Pathway figure: Signaling pathway analysis based on the potential biomarkers (A) Summary of ingenuity pathway analysis with MetaboAnalyst
Paper: The Interventional Effects of Tubson-2 Decoction on Ovariectomized Rats as Determined by a Combination of Network Pharmacology and Metabolomics. Fan Yang, et al. Front Pharmacol. 2020;11:581991. PMC7593846, F7
Possible Homo sapiens genes, matched automatically to the figure's text: VDR, PTH, IMPACT

Caption: The signaling pathway analysis based on the potential biomarkers (A) Summary of ingenuity pathway analysis with MetaboAnalyst. The size and color of each circle were based on pathway impact value and p-value, respectively; (B) Construction of the main metabolic pathways related to differential metabolites. (down-regulated in green, up-regulated in red.)
